Ortholog: cytochrome P450 StaN
KEGG ortholog K20080
Symbol: staN
EC: 1.14.-.-

## Reactions catalysed
- Holyrine A <=> O-Demethyl-N-demethyl-staurosporine (R11123)

## Pathways
- Staurosporine biosynthesis (map00404)
- Metabolic pathways (map01100)
- Biosynthesis of secondary metabolites (map01110)

## Modules
- Staurosporine biosynthesis, tryptophan => staurosporine (M00805)

## Cross-references
- COG: COG2124

## References
- Salas AP et al. Deciphering the late steps in the biosynthesis of the anti-tumour indolocarbazole staurosporine: sugar donor substrate flexibility of the StaG glycosyltransferase. Mol Microbiol 58:17-27 (2005) PMID:16164546
